ATO2 (SGD:S000005285)
GO-CAM causal activity model. Organism: Saccharomyces cerevisiae S288C.

Annotated activities:
- ATO2 has ammonium channel activity [PMID 12429834]
- ATO2 acts in nitrogen utilization [PMID 12429834]
- ATO2 acts in ammonium transmembrane transport [PMID 12429834]
Other statements:
- ATO2 (located in fungal-type vacuole) [PMID 26928762]
- ATO2 (located in mitochondrion) [PMID 16823961]
- ATO2 (located in plasma membrane) [PMID 17395151]